ODF3L2: innate immunity interactions
Curated in InnateDB. Organism: Homo sapiens.

- Phosphorylation of ODF3L2 by SRPK1 (phosphorylation reaction; SRPK1 as enzyme, ODF3L2 as enzyme target). protein kinase assay, PMID 23602568